Pathway figure: Regulatory Mechanisms of B7x Expression
Paper: The B7x Immune Checkpoint Pathway: From Discovery to Clinical Trial. Peter John, et al. Trends Pharmacol Sci. ;40(11):883-896. PMC6907741, Figure 3
Text mining of the figure suggests these Homo sapiens genes: SMAD4, SMAD3, STAT3, RELA

Caption: (A) Factors in the tumor microenvironment drive the expression of B7x in tumor cells and macrophages. TGFβ1 and hypoxia drive B7x expression in tumor cells through Smad and HIF1α signaling, respectively. Smad3/4 signaling in tumor cells downregulates the miRNA-mediated inhibition of B7x mRNA translation. Further, tumor cells secrete IL-6 and IL-10 to drive B7x expression in macrophages through the Jak-STAT3 pathway. The NFκB (RelA) pathway also promotes transcription of B7x in tumor-associated macrophages. (B) B7x is expressed on pancreatic beta cells and antigen-presenting cells (APCs) in pancreatic islets. Loss of B7x in these cells is associated with immune-mediated killing of beta cells, and subsequent development of autoimmune diabetes. In pancreatic islet cells and islet-APCs, B7x is lost through proteolytic cleavage of the B7x protein. The metalloprotease Nardilysin (NRD1) cleaves the membrane-bound B7x, releasing it as a less-functional, soluble form.
